Pathway: (R)-pantothenate biosynthesis
Organism: Anaeromyxobacter dehalogenans (strain ATCC BAA-258 / DSM 21875 / 2CP-1)

Class: Cofactor biosynthesis

Sub-pathway: (R)-pantoate from 3-methyl-2-oxobutanoate
Step 1 of 2: 3-methyl-2-oxobutanoate hydroxymethyltransferase, gene panB (A2cp1_3823), UniProt B8J7G7, EC 2.1.2.11
  (6R)-5,10-methylene-5,6,7,8-tetrahydrofolate + 3-methyl-2-oxobutanoate + H2O = 2-dehydropantoate + (6S)-5,6,7,8-tetrahydrofolate [RHEA:11824]
  Cofactors: Mg(2+)
  Location: Cytoplasm
  Function: Catalyzes the reversible reaction in which hydroxymethyl group from 5,10-methylenetetrahydrofolate is transferred onto alpha-ketoisovalerate to form ketopantoate.
  Evidence for the pathway: by sequence model

Sub-pathway: beta-alanine from L-aspartate
Step 1 of 1: Aspartate 1-decarboxylase, gene panD (A2cp1_4194), UniProt B8JAL2, EC 4.1.1.11
  L-aspartate + H(+) = beta-alanine + CO2 [RHEA:19497]
  Cofactors: pyruvate
  Location: Cytoplasm
  Function: Catalyzes the pyruvoyl-dependent decarboxylation of aspartate to produce beta-alanine.
  Evidence for the pathway: by sequence model
